Curated chemical-gene interactions, Comparative Toxicogenomics Database (part 1 of 2)
Organism: Homo sapiens

The compound results in decreased expression of mRNA:
- ACAT2, ACLY, ALDH1A3, BHLHE40, CYB5B, CYP1B1, DHCR7, EBP, ELOVL6, FAM120A, FASN, FDFT1, FGF2, FGFBP1, GNE, H2BC21, HMGCR, HMGCS1, HSD17B7, IDI1, IGF2BP3, INSIG1, LDLR, LIPG, LSS, MN1, MSMO1, MVD, MVK, NR0B1, NSDHL, PLK2, PNN, PPL, PRKG2, PTGER3, PXK, RBM12B, SC5D, SCD, SLC29A2, SQLE, TM7SF2, TMEM97, TNFSF9, TUBA1A, TUBB, TUBB2A (PMID 19716478)
- SREBF1, SREBF2 (PMID 26512780)
- SCAP (PMID 24493696)

The compound results in decreased expression of protein:
- AR, FASN, HMGCR, KLK3 (PMID 24493696)
- LDLR, SCD (PMID 27447558)
- MMP2, MMP9 (PMID 30394316)
- TP53 (PMID 28483521)

The compound results in increased expression of mRNA:
- CERS3, CERS4, DDIT3 (PMID 30140005)
- CCL2 (PMID 29420703)
- NR1H2 (PMID 29366778)

The compound affects the localization of protein:
- SREBF1, SREBF2 (PMID 29436682)
- PCNT (PMID 27378817)
- TGFBR1 (PMID 27826032)

The compound results in increased cleavage of protein:
- CASP3, CASP9, PARP1 (PMID 24493696)

The compound results in increased expression of protein:
- CCNB1 (PMID 27378817)
- MKI67 (PMID 30140005)

The compound results in decreased cleavage of protein:
- SREBF1, SREBF2 (PMID 24493696)

The compound results in increased phosphorylation of protein:
- EIF2S1 (PMID 30140005)

The compound affects the expression of mRNA:
- HMGCR (PMID 27378817)

Interactions in context:
- the compound inhibits the reaction [A2M protein modified form results in increased cleavage of SREBF1 protein] (PMID 25720493)
- CGA protein inhibits the reaction [the compound promotes the reaction [T0901317 results in increased expression of ABCA1 mRNA]] (PMID 29366778)
- the compound promotes the reaction [T0901317 results in increased expression of ABCA1 mRNA] (PMID 29366778)
- CGA protein inhibits the reaction [the compound promotes the reaction [T0901317 results in increased expression of ABCG1 mRNA]] (PMID 29366778)
- the compound promotes the reaction [T0901317 results in increased expression of ABCG1 mRNA] (PMID 29366778)
- the compound promotes the reaction [toosendanin results in decreased phosphorylation of ACACA protein] (PMID 38570025)
- [Lipids deficiency results in increased susceptibility to the compound] which results in decreased expression of ACACA mRNA (PMID 30140005)
- [Lipids deficiency results in increased susceptibility to the compound] which results in decreased expression of ACLY mRNA (PMID 30140005)
- [TP53 protein mutant form results in increased susceptibility to the compound] promotes the reaction [the compound results in decreased expression of ACLY mRNA] (PMID 26512780)
- the compound affects the reaction [BRAF protein affects the reaction [Vemurafenib results in decreased cleavage of SREBF1 protein]] (PMID 29950559)
- the compound affects the reaction [BRAF protein affects the susceptibility to [dabrafenib co-treated with trametinib]] (PMID 29950559)
- the compound affects the reaction [BRAF protein affects the susceptibility to Vemurafenib] (PMID 29950559)
- Docetaxel promotes the reaction [[TP53 protein mutant form results in increased susceptibility to the compound] which results in increased cleavage of CASP3 protein] (PMID 26512780)
- [TP53 protein mutant form results in increased susceptibility to the compound] which results in increased cleavage of CASP3 protein (PMID 26512780)
- [TP53 protein mutant form results in increased susceptibility to the compound] which results in increased cleavage of CASP9 protein (PMID 26512780)
- [Glucose co-treated with the compound] results in increased expression of CCL2 mRNA (PMID 29420703)
- [TP53 protein mutant form results in increased susceptibility to the compound] which results in decreased expression of CCNB1 protein (PMID 26512780)
- [TP53 protein mutant form results in increased susceptibility to the compound] which results in decreased phosphorylation of CDK1 protein (PMID 26512780)
- kifunensine inhibits the reaction [the compound results in increased expression of CERS3 mRNA] (PMID 30140005)
- kifunensine inhibits the reaction [the compound results in increased expression of CERS4 mRNA] (PMID 30140005)
- [CGA protein co-treated with the compound co-treated with T0901317] results in increased expression of HMGCR mRNA (PMID 29366778)
- [CGA protein co-treated with the compound] results in increased expression of HMGCR mRNA (PMID 29366778)
- CGA protein inhibits the reaction [the compound promotes the reaction [T0901317 results in increased expression of SREBF1 mRNA]] (PMID 29366778)
- the compound inhibits the reaction [CGA protein promotes the reaction [LHCGR mRNA binds to MVK protein]] (PMID 26125464)
- the compound inhibits the reaction [CGA protein results in decreased expression of LHCGR mRNA] (PMID 26125464)
- the compound inhibits the reaction [CGA protein results in increased cleavage of SREBF1 protein] (PMID 26125464)
- the compound inhibits the reaction [CGA protein results in increased cleavage of SREBF2 protein] (PMID 26125464)
- the compound inhibits the reaction [CGA protein results in increased expression of MVK mRNA] (PMID 26125464)
- the compound inhibits the reaction [CGA protein results in increased expression of MVK protein] (PMID 26125464)
- the compound promotes the reaction [CGA protein results in increased secretion of Progesterone] (PMID 29366778)
- [T0901317 co-treated with the compound] promotes the reaction [CGA protein results in increased secretion of Progesterone] (PMID 29366778)
- the compound promotes the reaction [toosendanin results in decreased expression of FAS protein] (PMID 38570025)
- [Docetaxel co-treated with the compound] results in decreased expression of FASN protein (PMID 26512780)
- [Lipids deficiency results in increased susceptibility to the compound] which results in decreased expression of FASN mRNA (PMID 30140005)
- [TP53 protein mutant form results in increased susceptibility to the compound] promotes the reaction [the compound results in decreased expression of FASN mRNA] (PMID 26512780)
- [TP53 protein mutant form results in increased susceptibility to the compound] which results in decreased expression of FASN protein (PMID 26512780)
- [Docetaxel co-treated with the compound] results in decreased expression of HMGCR protein (PMID 26512780)
- [TP53 protein mutant form results in increased susceptibility to the compound] promotes the reaction [the compound results in decreased expression of HMGCR mRNA] (PMID 26512780)
- [TP53 protein mutant form results in increased susceptibility to the compound] promotes the reaction [the compound results in decreased expression of HMGCS1 mRNA] (PMID 26512780)
- the compound inhibits the reaction [INS protein results in increased cleavage of SREBF1 protein] (PMID 25720493)
- [TP53 protein mutant form results in increased susceptibility to the compound] promotes the reaction [the compound results in decreased expression of INSIG1 mRNA] (PMID 26512780)
- [TP53 protein mutant form results in increased susceptibility to the compound] promotes the reaction [the compound results in decreased expression of LDLR mRNA] (PMID 26512780)
- MARVELD1 protein affects the reaction [the compound results in decreased expression of SCD protein] (PMID 27447558)
- [Docetaxel co-treated with the compound] results in decreased expression of MKI67 protein (PMID 26512780)
- Docetaxel promotes the reaction [[TP53 protein mutant form results in increased susceptibility to the compound] which results in decreased expression of MKI67 protein] (PMID 26512780)
- [TP53 protein mutant form results in increased susceptibility to the compound] which results in decreased expression of MKI67 protein (PMID 26512780)
- SREBF2 protein inhibits the reaction [the compound results in decreased expression of MMP2 protein] (PMID 30394316)
- SREBF2 protein inhibits the reaction [the compound results in decreased expression of MMP9 protein] (PMID 30394316)
- [TP53 protein mutant form results in increased susceptibility to the compound] promotes the reaction [the compound results in decreased expression of MVD mRNA] (PMID 26512780)
- [TP53 protein mutant form results in increased susceptibility to the compound] promotes the reaction [the compound results in decreased expression of MVK mRNA] (PMID 26512780)
- [T0901317 co-treated with the compound] results in increased expression of NR1H3 mRNA (PMID 29366778)
- [Docetaxel co-treated with the compound] results in increased cleavage of PARP1 protein (PMID 26512780)
- Docetaxel promotes the reaction [[TP53 protein mutant form results in increased susceptibility to the compound] which results in increased cleavage of PARP1 protein] (PMID 26512780)
- [TP53 protein mutant form results in increased susceptibility to the compound] which results in increased cleavage of PARP1 protein (PMID 26512780)
- [TP53 protein mutant form results in increased susceptibility to the compound] promotes the reaction [the compound results in decreased expression of SCAP mRNA] (PMID 26512780)
- [Lipids deficiency results in increased susceptibility to the compound] which results in decreased expression of SCD mRNA (PMID 30140005)
- [TP53 protein mutant form results in increased susceptibility to the compound] promotes the reaction [the compound results in decreased expression of SCD mRNA] (PMID 26512780)
- the compound inhibits the reaction [Lipids deficiency results in increased cleavage of SREBF1 protein] (PMID 30140005)
- the compound promotes the reaction [Silybin results in decreased cleavage of SREBF1 protein] (PMID 25294820)
- the compound promotes the reaction [T0901317 results in increased expression of SREBF1 mRNA] (PMID 29366778)
- the compound promotes the reaction [toosendanin results in decreased expression of SREBF1 protein] (PMID 38570025)
- [Lipids deficiency results in increased susceptibility to the compound] which results in increased cleavage of SREBF1 protein (PMID 30140005)
- [TP53 protein mutant form results in increased susceptibility to the compound] promotes the reaction [the compound results in decreased expression of SREBF1 mRNA] (PMID 26512780)
- [TP53 protein mutant form results in increased susceptibility to the compound] which results in decreased cleavage of SREBF1 protein (PMID 26512780)
- [TP53 protein mutant form results in increased susceptibility to the compound] promotes the reaction [the compound results in decreased expression of SREBF2 mRNA] (PMID 26512780)
- [TP53 protein mutant form results in increased susceptibility to the compound] which results in decreased cleavage of SREBF2 protein (PMID 26512780)
- TP53 protein mutant form results in increased susceptibility to the compound (PMID 26512780)
- the compound affects the reaction [Lipids deficiency inhibits the reaction [Oxygen deficiency results in increased expression of VEGFA protein]] (PMID 26087400)
- the compound inhibits the reaction [Lipids deficiency results in decreased expression of VEGFA protein] (PMID 26087400)

Effects on cell and tissue processes:
- the compound results in increased apoptotic process, in Prostate, Cell Line, Tumor (PMID 24493696, 26512780)
- the compound results in increased apoptotic process, in Endometrium, Cell Line, Tumor (PMID 29436682)
- [TP53 protein mutant form results in increased susceptibility to the compound] promotes the reaction [the compound results in increased apoptotic process], in Prostate, Cell Line, Tumor (PMID 26512780)
- the compound affects attachment of spindle microtubules to kinetochore, in HeLa Cells (PMID 27378817)
- [the compound affects attachment of spindle microtubules to kinetochore] which affects establishment of chromosome localization, in HeLa Cells (PMID 27378817)
- the compound promotes the reaction [Gefitinib results in increased cell death], in A549 Cells (PMID 27447558)
- the compound promotes the reaction [Gefitinib results in increased cell death], in Lung, Cell Line, Tumor (PMID 27447558)
- [the compound results in decreased susceptibility to Cisplatin] which results in decreased cell death, in A549 Cells (PMID 27447558)
- [the compound results in decreased susceptibility to Paclitaxel] which results in decreased cell death, in A549 Cells (PMID 27447558)
- the compound results in increased cell death, in Prostate, Cell Line, Tumor (PMID 26512780)
- the compound results in increased cell death, in HeLa Cells (PMID 27378817)
- the compound results in increased cell death, in A549 Cells (PMID 27447558)
- the compound results in increased cell death, in Lung, Cell Line, Tumor (PMID 27447558)
- [the compound results in increased negative regulation of mitotic cell cycle] which results in increased cell death, in HCT116 Cells (PMID 27378817)
- [the compound results in increased susceptibility to Gefitinib] which results in increased cell death, in A549 Cells (PMID 27447558)
- Gefitinib promotes the reaction [the compound results in increased cell death], in A549 Cells (PMID 27447558)
- Gefitinib promotes the reaction [the compound results in increased cell death], in Lung, Cell Line, Tumor (PMID 27447558)
- MARVELD1 protein affects the reaction [the compound promotes the reaction [Gefitinib results in increased cell death]], in A549 Cells (PMID 27447558)
- MARVELD1 protein affects the reaction [Gefitinib promotes the reaction [the compound results in increased cell death]], in A549 Cells (PMID 27447558)
- the compound results in decreased cell growth, in Prostate, Cell Line, Tumor (PMID 26512780)
- the compound results in decreased cell growth, in Endometrium, Cell Line, Tumor (PMID 29436682)
- the compound results in decreased cell growth, in Skin, Cell Line, Tumor (PMID 29950559)
- Vemurafenib promotes the reaction [the compound results in decreased cell growth], in Skin, Cell Line, Tumor (PMID 29950559)
- the compound results in decreased cell migration, in Prostate, Cell Line, Tumor (PMID 24493696)
- the compound results in decreased cell migration, in Endometrium, Cell Line, Tumor (PMID 29436682)
- the compound results in decreased cell migration, in Breast, Cell Line, Tumor (PMID 30394316)
- SREBF2 protein inhibits the reaction [the compound results in decreased cell migration], in Breast, Cell Line, Tumor (PMID 30394316)
- Acetylcysteine inhibits the reaction [[the compound co-treated with Vemurafenib] results in decreased cell population proliferation], in Skin, Cell Line, Tumor (PMID 29950559)
- alpha-Tocopherol inhibits the reaction [[the compound co-treated with Vemurafenib] results in decreased cell population proliferation], in Skin, Cell Line, Tumor (PMID 29950559)
- the compound affects the reaction [[BRAF protein affects the susceptibility to [dabrafenib co-treated with trametinib]] which affects cell population proliferation], in Skin, Cell Line, Tumor (PMID 29950559)
- the compound affects the reaction [[BRAF protein affects the susceptibility to dabrafenib] which affects cell population proliferation], in Skin, Cell Line, Tumor (PMID 29950559)
- the compound affects the reaction [[BRAF protein affects the susceptibility to Vemurafenib] which affects cell population proliferation], in Skin, Cell Line, Tumor (PMID 29950559)
- [the compound co-treated with Vemurafenib] results in decreased cell population proliferation, in Skin, Cell Line, Tumor (PMID 29950559)
- the compound promotes the reaction [Vemurafenib results in decreased cell population proliferation], in Skin, Cell Line, Tumor (PMID 29950559)
- the compound results in decreased cell population proliferation, in Prostate, Cell Line, Tumor (PMID 24493696, 25294820)
- the compound results in decreased cell population proliferation, in Skin, Cell Line, Tumor (PMID 29950559)
- ferrostatin-1 inhibits the reaction [[the compound co-treated with Vemurafenib] results in decreased cell population proliferation], in Skin, Cell Line, Tumor (PMID 29950559)
- [Linoleic Acid co-treated with alpha-Linolenic Acid] affects the reaction [the compound affects the reaction [[BRAF protein affects the susceptibility to Vemurafenib] which affects cell population proliferation]], in Skin, Cell Line, Tumor (PMID 29950559)
- Oleic Acid affects the reaction [the compound affects the reaction [[BRAF protein affects the susceptibility to Vemurafenib] which affects cell population proliferation]], in Skin, Cell Line, Tumor (PMID 29950559)
- [Silybin co-treated with the compound] results in decreased cell population proliferation, in Prostate, Cell Line, Tumor (PMID 25294820)
- Vemurafenib promotes the reaction [the compound results in decreased cell population proliferation], in Skin, Cell Line, Tumor (PMID 29950559)
- Docetaxel promotes the reaction [the compound results in decreased cellular metabolic process], in Prostate, Cell Line, Tumor (PMID 26512780)
- the compound affects cellular metabolic process, in Retinal Pigment Epithelium, Cell Line, Transformed (PMID 27378817)
- the compound inhibits the reaction [IGF1 protein results in increased cellular metabolic process], in Prostate, Cell Line, Tumor (PMID 12496288)
- the compound promotes the reaction [Docetaxel results in decreased cellular metabolic process], in Prostate, Cell Line, Tumor (PMID 26512780)
- the compound results in decreased cellular metabolic process, in Prostate, Cell Line, Tumor (PMID 24493696, 26512780)
- the compound results in decreased cellular metabolic process, in HEK293 Cells (PMID 27324795)
- the compound results in decreased cellular metabolic process, in Pancreas, Cell Line, Tumor (PMID 27324795, 28483521)
- the compound results in decreased cellular metabolic process, in HeLa Cells (PMID 27378817)
- the compound results in decreased cellular metabolic process, in Neurons, Cell Line, Tumor (PMID 27378817)
- the compound results in decreased cellular metabolic process, in Bone and Bones, Cell Line, Tumor (PMID 27378817)
- the compound results in decreased cellular metabolic process, in Endometrium, Cell Line, Tumor (PMID 29436682)
- the compound results in decreased cellular metabolic process, in Mammary Glands, Human, Cell Line, Tumor (PMID 30140005)
- the compound results in decreased cellular metabolic process, in MCF-7 Cells (PMID 30140005)

Compound: fatostatin (MeSH C545733)
